Purine metabolism in Corynebacterium tuberculostearicum
Subsystem of Corynebacterium tuberculostearicum strain DSM 44922 (BioModels MODEL2407310001), a genome-scale metabolic model of Corynebacterium tuberculostearicum. It holds 56 reactions and 51 genes.
The model assigns no subsystems; reactions are grouped by the KEGG pathway of their KEGG reaction, so a group may be only a fragment of its pathway.

- AMP + ATP ⇌ 2 ADP in the cytosol. Adenylate kinase (EC 2.7.4.3), encoded by WP_005322769.1.
- ATP → CAMP + Diphosphate in the cytosol. Adenylate cyclase (EC 4.6.1.1), encoded by WP_005323092.1 or WP_005326266.1 or WP_040425341.1.
- CAMP + H2O → AMP + H+ in the cytosol. 3',5'-cyclic-nucleotide phosphodiesterase (EC 3.1.4.17, 3.1.4.53), no gene assigned.
- P1,P4-Bis(5'-adenosyl) tetraphosphate + H2O → 2 ADP + 2 H+ in the cytosol. Ap4A hydrolase (EC 3.6.1.41), encoded by WP_034668426.1.
- ATP + DAMP ⇌ ADP + DADP in the cytosol. Deoxyadenylate kinase (EC 2.7.4.11, 2.7.4.13, 2.7.4.3), no gene assigned.
- ATP + DADP ⇌ ADP + DATP in the cytosol. Nucleoside-diphosphate kinase (ATP:dADP) (EC 2.7.4.6), encoded by WP_005324068.1.
- L-Glutamine + H2O + 5-Phospho-alpha-D-ribose 1-diphosphate → L-Glutamate + Diphosphate + 5-Phospho-beta-D-ribosylamine in the cytosol. Glutamine phosphoribosyldiphosphate amidotransferase (EC 2.4.2.14), encoded by WP_005325804.1.
- ATP + Glycine + 5-Phospho-beta-D-ribosylamine ⇌ ADP + N1-(5-Phospho-D-ribosyl)glycinamide + H+ + Phosphate in the cytosol. Phosphoribosylglycinamide synthase (EC 6.3.4.13), encoded by WP_179386958.1.
- 10-Formyltetrahydrofolate + N1-(5-Phospho-D-ribosyl)glycinamide ⇌ N2-Formyl-N1-(5-phospho-D-ribosyl)glycinamide + H+ + 5,6,7,8-Tetrahydrofolate in the cytosol. Phosphoribosylglycinamide formyltransferase (EC 2.1.2.2), encoded by WP_179387031.1 or WP_179387550.1.
- 10-Formyltetrahydrofolate + 5-Amino-1-(5-Phospho-D-ribosyl)imidazole-4-carboxamide ⇌ 5-Formamido-1-(5-phospho-D-ribosyl)imidazole-4-carboxamide + 5,6,7,8-Tetrahydrofolate in the cytosol. Phosphoribosylaminoimidazolecarboxamide formyltransferase (EC 2.1.2.3), encoded by WP_179386224.1.
- H2O + IMP ⇌ 5-Formamido-1-(5-phospho-D-ribosyl)imidazole-4-carboxamide in the cytosol. IMP cyclohydrolase (EC 2.1.2.3, 3.5.4.10), encoded by WP_179386224.1.
- ATP + GTP → AMP + Guanosine 3'-diphosphate 5'-triphosphate in the cytosol. GTP diphosphokinase (EC 2.7.6.5), encoded by WP_179386576.1.
- GDP + H2O → GMP + H+ + Phosphate in the cytosol. Nucleoside diphosphatase  GDP (EC 3.6.1.42, 3.6.1.5, 3.6.1.6), encoded by WP_005325862.1.
- ATP + GMP ⇌ ADP + GDP in the cytosol. Guanylate kinase (GMP:ATP) (EC 2.7.4.8), encoded by WP_179386548.1.
- GMP + H2O → Guanosine + Phosphate in the cytosol. 5'-nucleotidase (GMP) (EC 3.1.3.5), encoded by WP_005324369.1.
- Guanosine + H2O → Guanine + D-Ribose in the cytosol. Ribosylpyrimidine nucleosidase (EC 3.2.2.1, 3.2.2.8), encoded by WP_179387485.1.
- Guanine + 5-Phospho-alpha-D-ribose 1-diphosphate → GMP + Diphosphate in the cytosol. Guanine phosphoribosyltransferase (EC 2.4.2.22, 2.4.2.7, 2.4.2.8), encoded by WP_150851023.1 or WP_179386998.1.
- ATP + Ammonium + Xanthosine 5'-phosphate ⇌ AMP + GMP + 2 H+ + Diphosphate in the cytosol. GMP synthase (EC 6.3.5.2), encoded by WP_179387412.1.
- ATP + GDP ⇌ ADP + GTP in the cytosol. Nucleoside-diphosphate kinase (ATP:GDP) (EC 2.7.4.6), encoded by WP_005324068.1.
- AMP + H2O → Adenosine + Phosphate in the cytosol. 5'-nucleotidase (AMP) (EC 3.1.3.5), encoded by WP_005324369.1.
- Adenosine + H2O + H+ → Inosine + Ammonium in the cytosol. Adenosine deaminase (EC 3.5.4.4), encoded by WP_179387621.1.
- H2O + Inosine → Hypoxanthine + D-Ribose in the cytosol. Inosine hydrolase (EC 3.2.2.1, 3.2.2.2, 3.2.2.8), encoded by WP_179386519.1 or WP_179387485.1.
- Hypoxanthine + 5-Phospho-alpha-D-ribose 1-diphosphate → IMP + Diphosphate in the cytosol. Hypoxanthine phosphoribosyltransferase (Hypoxanthine) (EC 2.4.2.8), encoded by WP_150851023.1 or WP_179386998.1.
- L-Aspartate + GTP + IMP → N6-(1,2-Dicarboxyethyl)-AMP + GDP + 2 H+ + Phosphate in the cytosol. Adenylosuccinate synthase (EC 6.3.4.4), encoded by WP_179387036.1.
- N6-(1,2-Dicarboxyethyl)-AMP ⇌ AMP + Fumarate in the cytosol. Adenylsuccinate lyase (EC 4.3.2.2), encoded by WP_005325782.1.
- (S)-2-[5-Amino-1-(5-phospho-D-ribosyl)imidazole-4-carboxamido]succinate ⇌ 5-Amino-1-(5-Phospho-D-ribosyl)imidazole-4-carboxamide + Fumarate in the cytosol. Adenylosuccinate lyase (EC 4.3.2.2), encoded by WP_005325782.1.
- H2O + IMP + Nicotinamide adenine dinucleotide → H+ + Nicotinamide adenine dinucleotide - reduced + Xanthosine 5'-phosphate in the cytosol. IMP dehydrogenase (EC 1.1.1.205), encoded by WP_005322688.1 and WP_005322690.1 and WP_179386979.1.
- ATP + L-Glutamine + H2O + Xanthosine 5'-phosphate → AMP + L-Glutamate + GMP + 2 H+ + Diphosphate in the cytosol. GMP synthase (EC 6.3.5.2), encoded by WP_179387412.1.
- H2O + Xanthosine 5'-phosphate → Phosphate + Xanthosine in the cytosol. 5'-nucleotidase (XMP) (EC 3.1.3.5), encoded by WP_179386575.1.
- H2O + Xanthosine → D-Ribose + Xanthine in the cytosol. Xanthosine hydrolase (EC 3.2.2.1), encoded by WP_179387485.1.
- 5-Phospho-alpha-D-ribose 1-diphosphate + Xanthine → Diphosphate + Xanthosine 5'-phosphate in the cytosol. Xanthine phosphoribosyltransferase (EC 2.4.2.22, 2.4.2.8), encoded by WP_150851023.1 or WP_179386998.1.
- Adenosine + H2O → Adenine + D-Ribose in the cytosol. Adenosine hydrolase (EC 3.2.2.1, 3.2.2.7, 3.2.2.8), encoded by WP_179387485.1.
- Adenine + 5-Phospho-alpha-D-ribose 1-diphosphate → AMP + Diphosphate in the cytosol. Adenine phosphoribosyltransferase (EC 2.4.2.7, 2.4.2.8), encoded by WP_005324978.1.
- ATP + H2O → ADP + H+ + Phosphate in the cytosol. Nucleoside-triphosphatase (ATP) (EC 3.6.1.15, 3.6.1.3, 3.6.1.5, 3.6.1.8, 3.6.3.1, 3.6.3.10, 3.6.3.11, 3.6.3.12, 3.6.3.14, 3.6.3.15, 3.6.3.16, 3.6.3.17, 3.6.3.18, 3.6.3.19, 3.6.3.2, 3.6.3.20, 3.6.3.21, 3.6.3.22, 3.6.3.23, 3.6.3.24, 3.6.3.25, 3.6.3.26, 3.6.3.27, 3.6.3.28, 3.6.3.29, 3.6.3.3, 3.6.3.30, 3.6.3.31, 3.6.3.32, 3.6.3.33, 3.6.3.34, 3.6.3.35, 3.6.3.36, 3.6.3.37, 3.6.3.38, 3.6.3.39, 3.6.3.4, 3.6.3.40, 3.6.3.41, 3.6.3.42, 3.6.3.43, 3.6.3.44, 3.6.3.46, 3.6.3.47, 3.6.3.48, 3.6.3.49, 3.6.3.5, 3.6.3.50, 3.6.3.51, 3.6.3.52, 3.6.3.53, 3.6.3.54, 3.6.3.6, 3.6.3.7, 3.6.3.8, 3.6.3.9, 3.6.4.1, 3.6.4.10, 3.6.4.11, 3.6.4.12, 3.6.4.13, 3.6.4.2, 3.6.4.3, 3.6.4.4, 3.6.4.5, 3.6.4.6, 3.6.4.7, 3.6.4.8, 3.6.4.9), encoded by WP_150851079.1 or WP_179387521.1.
- H2O + ITP → H+ + IDP + Phosphate in the cytosol. Nucleoside-triphosphatase (ITP) (EC 3.6.1.5), encoded by WP_179387521.1.
- GTP + H2O → GDP + H+ + Phosphate in the cytosol. Nucleoside-triphosphatase (GTP) (EC 3.6.1.15, 3.6.1.5, 3.6.5.1, 3.6.5.2, 3.6.5.3, 3.6.5.4, 3.6.5.5, 3.6.5.6), encoded by WP_005322864.1 or WP_005323567.1 or WP_005325105.1 or WP_179387521.1 or (WP_179386315.1 and WP_179387370.1).
- H2O + XTP → H+ + Diphosphate + Xanthosine 5'-phosphate in the cytosol. Nucleoside triphosphate pyrophosphorylase (xtp) (EC 3.6.1.-, 3.6.1.66), encoded by WP_005327300.1.
- GTP + H2O → GMP + H+ + Diphosphate in the cytosol. Nucleoside triphosphate pyrophosphorylase (gtp) (EC 3.6.1.-, 3.6.1.8, 3.6.1.9), encoded by WP_005292595.1 or I6I74_RS05975 or WP_005325862.1 or WP_179386278.1.
- ATP + H2O → AMP + H+ + Diphosphate in the cytosol. Nucleoside triphosphate pyrophosphorylase (atp) (EC 3.6.1.8, 3.6.1.9), encoded by WP_179386278.1.
- H2O + ITP → H+ + IMP + Diphosphate in the cytosol. Nucleoside triphosphate pyrophosphorylase (itp) (EC 3.6.1.-, 3.6.1.8, 3.6.1.9), encoded by WP_005327300.1.
- 5-amino-1-(5-phospho-D-ribosyl)imidazole-4-carboxylate + L-Aspartate + ATP → (S)-2-[5-Amino-1-(5-phospho-D-ribosyl)imidazole-4-carboxamido]succinate + ADP + 2 H+ + Phosphate in the cytosol. Phosphoribosylaminoimidazolesuccinocarboxamide synthase (EC 6.3.2.6), encoded by WP_179386957.1.
- ADP + H+ + Phosphoenolpyruvate → ATP + Pyruvate in the cytosol. Pyruvate kinase (EC 2.7.1.40), encoded by WP_100067822.1.
- ADP + Reduced thioredoxin → DADP + H2O + Oxidized thioredoxin in the cytosol. Ribonucleoside-diphosphate reductase (ADP) (EC 1.17.4.1), encoded by I6I74_RS02670 or WP_005325956.1 or I6I74_RS05175 or WP_005327333.1 or (I6I74_RS02670 and WP_179386929.1) or (WP_179386927.1 and WP_179386929.1).
- GDP + Reduced thioredoxin → DGDP + H2O + Oxidized thioredoxin in the cytosol. Ribonucleoside-diphosphate reductase (GDP) (EC 1.17.4.1), encoded by WP_005325956.1 or I6I74_RS05175 or WP_005327333.1 or (I6I74_RS02670 and WP_179386929.1) or (WP_179386927.1 and WP_179386929.1).
- ATP + DGMP ⇌ ADP + DGDP in the cytosol. Deoxyguanylate kinase (dGMP:ATP) (EC 2.7.4.12, 2.7.4.13, 2.7.4.8), encoded by WP_179386548.1.
- ATP + DGDP ⇌ ADP + DGTP in the cytosol. Nucleoside-diphosphate kinase (ATP:dGDP) (EC 2.7.4.6), encoded by WP_005324068.1.
- DGTP + H2O → DGMP + H+ + Diphosphate in the cytosol. Nucleoside triphosphate pyrophosphorylase (dgtp) (EC 3.6.1.-, 3.6.1.19, 3.6.1.9), encoded by WP_005292595.1 or I6I74_RS05975 or WP_005325862.1 or WP_179386278.1.
- DGTP + H2O → Deoxyguanosine + Inorganic triphosphate in the cytosol. Nucleoside triphosphate tripolyhydrolase (EC 3.1.5.1), encoded by WP_179386824.1.
- ATP + Deoxyguanosine → ADP + DGMP + H+ in the cytosol. Deoxyguanosine kinase (EC 2.7.1.113, 2.7.1.145, 2.7.1.74), no gene assigned.
- ATP + Reduced thioredoxin → DATP + H2O + Oxidized thioredoxin in the cytosol. Ribonucleoside triphosphate reductase  ATP (EC 1.17.4.2), encoded by WP_150850436.1.
- GTP + Reduced thioredoxin → DGTP + H2O + Oxidized thioredoxin in the cytosol. Ribonucleoside triphosphate reductase  GTP (EC 1.17.4.2), encoded by WP_150850436.1.
- ATP + H+ + Sulfate → Adenosine 5'-phosphosulfate + Diphosphate in the cytosol. Sulfate adenylyltransferase (EC 2.7.7.4), encoded by WP_086588811.1 and WP_179387062.1.
- Adenosine 5'-phosphosulfate + ATP → ADP + H+ + 3'-Phosphoadenylyl sulfate in the cytosol. Adenylyl-sulfate kinase (EC 2.7.1.25), encoded by WP_179387062.1.
- H+ + H2O + Deoxyadenosine → Ammonium + Deoxyinosine in the cytosol. Deoxyadenosine deaminase (EC 3.5.4.4), encoded by WP_179387621.1.
- C04051 + 5-Phospho-alpha-D-ribose 1-diphosphate → 5-Amino-1-(5-Phospho-D-ribosyl)imidazole-4-carboxamide + Diphosphate in the cytosol. Adenine phosphoribosyltransferase (EC 2.4.2.7), encoded by WP_005324978.1.
- H2O + Guanosine 3',5'-bis(diphosphate) → GDP + Diphosphate + H+ in the cytosol. Guanosine-3',5'-bis(diphosphate) 3'-diphosphatase (EC 3.1.7.2), encoded by WP_179386576.1.